# PLXNA2
Organism: Homo sapiens
Protein name: Plexin-A2

Receptors in cell-cell communication lists:
SEMA6A (Semaphorin-6A): listed by Baccin 2019 (via LIANA), NicheNet v2; most lists have ligand and receptor the other way round